ModelSEED model template for archaea, version 6. Each reaction is followed by the functional roles that bring it into a model.

CO2 + ALCTT <=> 2 Pyruvate + H+ (rxn00003; conditional)
NADPH + H+ + ALCTT <=> NADP + 2,3-Dihydroxy-isovalerate (rxn02186; conditional)
  requires: Ketol-acid reductoisomerase (EC 1.1.1.86) OR Ketol-acid reductoisomerase (NADP(+)) (EC 1.1.1.86)
2,3-Dihydroxy-isovalerate => H2O + 3-Methyl-2-oxobutanoate (rxn00898; conditional)
  requires: Dihydroxy-acid dehydratase (EC 4.2.1.9)
H2O + 3-Methyl-2-oxobutanoate + 5-10-Methylenetetrahydrofolate <=> Tetrahydrofolate + 2-Dehydropantoate (rxn00912; conditional)
  requires: 3-methyl-2-oxobutanoate hydroxymethyltransferase (EC 2.1.2.11)
NADP + Pantoate <=> NADPH + H+ + 2-Dehydropantoate (rxn01790; conditional)
  requires: Ketol-acid reductoisomerase (EC 1.1.1.86) OR 2-dehydropantoate 2-reductase (EC 1.1.1.169) OR (2-dehydropantoate 2-reductase AND similar to Ketopantoate reductase)
H+ + N-Pantothenoylcysteine => CO2 + Pantetheine (rxn02129; conditional)
ATP + Pantetheine => ADP + H+ + Phosphopantetheine (rxn02128; conditional)
  requires: Pantothenate kinase type III, CoaX-like (EC 2.7.1.33) OR Pantothenate kinase type II, eukaryotic (EC 2.7.1.33) OR Pantothenate kinase (EC 2.7.1.33)
ATP + Phosphopantetheine => PPi + Dephospho-CoA (rxn02175; conditional)
  requires: Phosphopantetheine adenylyltransferase, type II eukaryotic (EC 2.7.7.3) OR Phosphopantetheine adenylyltransferase (EC 2.7.7.3)
ATP + Dephospho-CoA => ADP + CoA + H+ (rxn00100; conditional)
  requires: Dephospho-CoA kinase (EC 2.7.1.24) OR Dephospho-CoA kinase archaeal, predicted (EC 2.7.1.24)
ATP + N-Pantothenoylcysteine => ADP + H+ + (R)-4'-Phosphopantothenoyl-L-cysteine (rxn03047; conditional)
  requires: Pantothenate kinase type III, CoaX-like (EC 2.7.1.33) OR Pantothenate kinase (EC 2.7.1.33)
H+ + (R)-4'-Phosphopantothenoyl-L-cysteine => CO2 + Phosphopantetheine (rxn02341; conditional)
  requires: Phosphopantothenoylcysteine decarboxylase (EC 4.1.1.36)
H2O + ACP => 2 H+ + Phosphopantetheine + apo-ACP (rxn06022; conditional)
  requires: Acyl carrier protein phosphodiesterase (EC 3.1.4.14)
CoA + apo-ACP <=> Adenosine 3-5-bisphosphate + ACP (rxn06023; conditional)
  requires: Holo-[acyl-carrier protein] synthase (EC 2.7.8.7) OR Holo-[acyl-carrier protein] synthase, alternative (EC 2.7.8.7)
NAD + (R)-3,3-Dimethylmalate => NADH + CO2 + 3-Methyl-2-oxobutanoate (rxn00900; conditional)
  requires: dimethylmalate dehydrogenase (EC 1.1.1.84)
NAD + Pantoate <=> NADH + H+ + (R)-4-Dehydropantoate (rxn01789; conditional)
  requires: pantoate 4-dehydrogenase (EC 1.1.1.106)
H2O + NAD + (R)-4-Dehydropantoate <=> NADH + 2 H+ + (R)-3,3-Dimethylmalate (rxn02289; conditional)
  requires: (R)-dehydropantoate dehydrogenase (EC 1.2.1.33)
H2O + PAN <=> beta-Alanine + Pantoate (rxn01792; conditional)
ATP + Pantoate <=> ADP + H+ + (R)-4-Phosphopantoate (rxn16217; conditional)
  requires: Pantoate kinase, archaeal (EC 2.7.1.169)
ATP + beta-Alanine + (R)-4-Phosphopantoate => PPi + AMP + 2 H+ + 4-phosphopantothenate (rxn16218; conditional)
  requires: Phosphopantothenate synthetase, archaeal (EC 6.3.2.36)
CTP + L-Cysteine + 4-phosphopantothenate => PPi + CMP + 2 H+ + (R)-4'-Phosphopantothenoyl-L-cysteine (rxn09177; conditional)
  requires: Phosphopantothenoylcysteine synthetase (EC 6.3.2.5)
H2O + Pantetheine <=> PAN + Cysteamine (rxn02130; conditional)
ATP + PAN => ADP + H+ + 4-phosphopantothenate (rxn12510; conditional)
  requires: Pantothenate kinase type III, CoaX-like (EC 2.7.1.33) OR Pantothenate kinase type II, eukaryotic (EC 2.7.1.33) OR Pantothenate kinase (EC 2.7.1.33)
ATP + L-Cysteine + 4-phosphopantothenate => PPi + AMP + 2 H+ + (R)-4'-Phosphopantothenoyl-L-cysteine (rxn12512; conditional)
  requires: Phosphopantothenoylcysteine synthetase (EC 6.3.2.5)
H2O + Dephospho-CoA <=> AMP + 2 H+ + Phosphopantetheine (rxn02176; conditional)

Name of this pathway: Pantothenate and CoA biosynthesis